Reaction: Phosphatidylethanolamine(14:0/22:6(4Z,7Z,10Z,13Z,16Z,19Z)) + CoA = (4Z,7Z,10Z,13Z,16Z,19Z)-docosahexaenoyl-CoA + 1-tetradecanoyl-sn-glycero-3-phosphoethanolamine
Not balanced or not checked.
Compounds:
- Phosphatidylethanolamine(14:0/22:6(4Z,7Z,10Z,13Z,16Z,19Z)) (MNXM1093844; biggM:pe140226n3)
- CoA (MNXM727276; chebi:57287), C21H32N7O16P3S, charge -4, SMILES CC(C)(COP(=O)([O-])OP(=O)([O-])OC[C@H]1O[C@@H](N2C=NC3=C2N=CN=C3N)[C@H](O)[C@@H]1OP(=O)([O-])[O-])[C@@H](O)C(=O)NCCC(=O)NCCS
- (4Z,7Z,10Z,13Z,16Z,19Z)-docosahexaenoyl-CoA (MNXM1104405; chebi:74298), C43H62N7O17P3S, charge -4, SMILES CC/C=C\C/C=C\C/C=C\C/C=C\C/C=C\C/C=C\CCC(=O)SCCNC(=O)CCNC(=O)[C@H](O)C(C)(C)COP(=O)([O-])OP(=O)([O-])OC[C@H]1O[C@@H](N2C=NC3=C2N=CN=C3N)[C@H](O)[C@@H]1OP(=O)([O-])[O-]
- 1-tetradecanoyl-sn-glycero-3-phosphoethanolamine (MNXM1369092; chebi:84299), C19H40NO7P, charge 0, SMILES CCCCCCCCCCCCCC(=O)OC[C@@H](O)COP(=O)([O-])OCC[NH3+]

The same reaction in each source database:
- BiGG: Coenzyme A + Phosphatidylethanolamine(14:0/22:6(4Z,7Z,10Z,13Z,16Z,19Z)) = Cervonyl coenzyme A + 1-Acyl-sn-glycero-3-phosphoethanolamine (n-C14:0)

Names: 2-lysophosphatidylethanolamine O-acyl transferase (14:0/22:6(4Z,7Z,10Z,13Z,16Z,19Z))

Source identifiers: BiGG LPEAT_MYRS_DHA_sn2_c
MetaNetX MNXR159395
